conserved hypothetical protein (PA3598); also called ypqQ

Organism: Pseudomonas aeruginosa PAO1
Location: Cytoplasmic
General function: nitrogen compound metabolic process
Specific function: hydrolase activity, acting on carbon-nitrogen (but not peptide) bonds

Gene Ontology:
Function: hydrolase activity, acting on carbon-nitrogen (but not peptide) bonds
Process: nitrogen compound metabolic process